Curated chemical-gene interactions, Comparative Toxicogenomics Database
Organism: Homo sapiens

The compound results in increased expression of mRNA:
- PDK1, SLC2A1, VEGFA (PMID 21558026)

The compound results in decreased hydroxylation of protein:
- HIF1A (PMID 21558026)

The compound results in increased expression of protein:
- HIF1A (PMID 21558026)

Compound: 1,2-diethyl-3-hydroxypyridin-4-one (MeSH C068543)
